Pathway figure: TF and contact pathways activate coagulation and generate thrombin
Paper: The molecular basis for the prothrombotic state in sickle cell disease. Arun S. Shet, et al. Haematologica. 2020 Oct 1;105(10):2368-2379. PMC7556662, F3

Caption: The TF and contact pathways activate coagulation and generate thrombin. Abnormal expression of intravascular TF in sickle cell disease (SCD), the so called “blood borne TF”, triggers intravascular blood coagulation and pathological thrombosis. After binding with plasma factor VIIa, TF activates the extrinsic pathway of coagulation, generating thrombin, which mediates fibrin deposition, thrombosis and vascular remodeling. Besides lowered natural anticoagulant factor levels (thrombomodulin, protein C and S) also favor thrombosis. Activation of the contact pathway of coagulation by RBC phosphatidylserine (PS) exposure, cell-derived extracellular vesicles (EV), platelet polyphosphates, cfDNA and NET also sustain thrombin generation. TF and thrombin cause chronic inflammation possibly leading to endothelial injury, vascular permeability, angiogenesis and vascular remodeling, all of which are reflected by vasculopathy. Figure created with BioRender.com.
